Organism: Desulfovibrio vulgaris Hildenborough
Source: RegPrecise 3
Regulator type: Transcription factor
Size: 3 genes in 1 operons
Method: comparative genomics reconstruction; positions are relative to the first gene's start codon

Regulated operons:
Operon DVU0150-DVU0149-DVU0148
  Sites: GTTTTCGCAGACGG at -302 (score 4.5); CTTTTCGGGAACAC at -129 (score 4.5)
  DVU0150: hypothetical membrane protein
  DVU0149: TSUP family transmembrane protein
  DVU0148: lipoprotein, putative

Regulon: DVU0151 regulon
Biological process: Metabolite transport
Regulator family: Fis
Regulator locus tag: DVU0151
Regulog: DVU0151 - Desulfovibrionales
